Siroheme biosynthesis in Acetobacter pomorum
Subsystem of Ankrah2021 - Genome scale metabolic model of Drosophila gut microbe Acetobacter pomorum (BioModels MODEL2002040003), a genome-scale metabolic model of Acetobacter pomorum. It holds 3 reactions and 1 gene.

reaction | equation | compartment | EC | gene rule | PMID
Uroporphyrinogen methyltransferase | 2 S-Adenosyl-L-methionine + Uroporphyrinogen III → 2 S-Adenosyl-L-homocysteine + dihydrosirohydrochlorin + H+ | cytoplasm | 2.1.1.107 | ApDm4_2109 | -
Sirohydrochlorin dehydrogenase (NAD) | dihydrosirohydrochlorin + NAD+ → H+ + NADH + sirohydrochlorin | cytoplasm | 1.3.1.76 | ApDm4_2109 | -
Sirohydrochlorin ferrochelatase | Fe2+ + sirohydrochlorin → 3 H+ + Siroheme | cytoplasm | 4.99.1.4 | ApDm4_2109 | -